RHEA:68732: ganoderate DM + reduced [NADPH--hemoprotein reductase] + O2 = hainanate A + oxidized [NADPH--hemoprotein reductase] + H2O + H(+)

Left side:
- ganoderate DM: CHEBI:178026; formula C30H43O4, charge -1; SMILES C/C(=C\CC[C@@H](C)[C@H]1CC[C@@]2(C)C3=C(CC[C@]12C)[C@@]1(C)CCC(=O)C(C)(C)C1CC3=O)C(=O)[O-]
- reduced [NADPH--hemoprotein reductase]: GENERIC:11964; reactive part FMNH2 (CHEBI:57618)
- O2 [dioxygen]: CHEBI:15379; formula O2, charge 0; SMILES O=O
Right side:
- hainanate A: CHEBI:178027; formula C30H43O5, charge -1; SMILES C/C(=C\[C@@H](O)C[C@@H](C)[C@H]1CC[C@@]2(C)C3=C(CC[C@]12C)[C@@]1(C)CCC(=O)C(C)(C)C1CC3=O)C(=O)[O-]
- oxidized [NADPH--hemoprotein reductase]: GENERIC:11965; reactive part FMN (CHEBI:58210)
- H2O [water]: CHEBI:15377; formula H2O, charge 0; SMILES O
- H(+) [hydron]: CHEBI:15378; formula H, charge 1; SMILES [H+]
Reaction SMILES (left to right): [H][C@]1([C@H](C)CC/C=C(\C)C(=O)[O-])CC[C@@]2(C)C3=C(CC[C@@]21C)[C@@]1(C)CCC(=O)C(C)(C)C1CC3=O.CC1=C(C)C=C2C(=C1)NC1=C(NC(=O)NC1=O)N2C[C@H](O)[C@H](O)[C@H](O)COP(=O)([O-])[O-].O=O>>[H][C@]1([C@H](C)C[C@H](O)/C=C(\C)C(=O)[O-])CC[C@@]2(C)C3=C(CC[C@@]21C)[C@@]1(C)CCC(=O)C(C)(C)C1CC3=O.CC1=C(C)C=C2C(=C1)/N=C1/C(=O)[N-]C(=O)N=C1N2C[C@H](O)[C@H](O)[C@H](O)COP(=O)([O-])[O-].[H]O[H].[H+]
Status: approved, chemically balanced.

Enzymes curated in Swiss-Prot (1 proteins, 1 organisms):
- Ganoderma lucidum (Ling zhi medicinal fungus) (Bracket fungus): CYP512U6, Cytochrome P450 monooxygenase CYP512U6 (A0A346B546; physiological direction left-to-right; experimental; PMID:30077898)

Literature: PMID:30077898
